Ortholog: ribonuclease P protein component
KEGG ortholog K03536
Symbol: rnpA
EC: 3.1.26.5

Functional classification
* KEGG Orthology (KO) > Brite Hierarchies > Protein families: genetic information processing > Transfer RNA biogenesis
* Enzymes > 3. Hydrolases > 3.1  Acting on ester bonds > 3.1.26  Endoribonucleases producing 5'-phosphomonoesters > 3.1.26.5  ribonuclease P
* Transfer RNA biogenesis > Prokaryotic type > 5'processing factors > Ribonucrease P

Genes in model organisms
* Escherichia coli K-12 MG1655: rnpA
* Bacillus subtilis subsp. subtilis 168: rnpA
* Mycobacterium tuberculosis H37Rv: rnpA
* Pseudomonas aeruginosa PAO1: rnpA
* Synechocystis sp. PCC 6803: rnpA

Cross-references
* COG: COG0594
* GO: 0004526
